POLR2L (polymerase (RNA) II (DNA directed) polypeptide L, 7.6kDa)
Signalling relations curated in SPIKE. Organism: Homo sapiens.

Member of: RNA Polymerase II holoenzyme complex (unphosphoryl (complex); RNA Polymerase II holoenzyme complex (hypophosphor (complex); RNA Polymerase III Holoenzyme (complex); RNA polymerase II (complex)
Interacts with: MED10 (Y2H) [PMID 17145710]; CCDC85B (Y2H) [PMID 16189514]; NFKBIB (Y2H) [PMID 14743216, 17145710]; MED19 (Y2H) [PMID 17145710]; MED29 (Y2H) [PMID 17145710]; MED26 (Y2H) [PMID 17145710]